PRKAR2A: pathway-derived functional interactions
Reactome functional interaction network. Organism: Homo sapiens.

- PRKAR2A acts on [activation, same complex, shared input] GNGT1.
- PRKAR2A acts on [activation] BCL2, BCL2L1, CREM, CSK, GNAS, MLXIPL, NOS1, PPP1R1B, RHOA.
- PRKAR2A acts on [catalysis] GLI3, SUFU.
- PRKAR2A acts on and is inhibited (-) by [activation, inhibition] PRKG1, PRKG2.
- PRKAR2A inhibits (-) [inhibition] ITGB1, MLC1, PTPN11.
- PRKAR2A inhibits (-) and is acted on by [activation, inhibition] CAPN1, JAK2, PGR.
- PRKAR2A is acted on by [activation, same complex, shared input] CDK4.
- PRKAR2A is acted on by [activation] CD247, NPY4R2.
- PRKAR2A is acted on by [catalysis] ADCY6, ADCY7, ADCY8, ADCY9.
- PRKAR2A is functionally linked, without direction, to [activation, inhibition, same complex, same reaction] MAPK3.
- PRKAR2A is functionally linked, without direction, to [predicted, same complex] PRKAR1A, PRKAR2B.
- PRKAR2A is functionally linked, without direction, to [same complex, same reaction] ADRB2, CCL11, EDN1.
- PRKAR2A is functionally linked, without direction, to [same complex, shared input] AKAP1, AKAP10, AKAP13, AKAP5, AKAP8, CCL4, F2, FLJ00404, H3-3A, NBEA, PKN1, PPP1CA, PRKCE, ROBO2.
- PRKAR2A is functionally linked, without direction, to [same complex] CF, HEL-S-105, IQGAP1, NHERF1, PRKACA, PRKACB, PRKACG, PRKAG1.
- PRKAR2A is functionally linked, without direction, to [same reaction] CAST, CD2.